Review: PI3K/AKT/mTOR Signaling Pathway and Its Regulated Eukaryotic Translation Initiation Factors May Be a Potential Therapeutic Target in Esophageal Squamous Cell Carcinoma
A Review: PI3K/AKT/mTOR Signaling Pathway and Its Regulated Eukaryotic Translation Initiation Factors May Be a Potential Therapeutic Target in Esophageal Squamous Cell Carcinoma. Ran Huang, et al. Front Oncol. 2022;12:817916. PMC9096244, F2

A simplified diagram of genetic changes about ESCC. There are many genetic changes associated with ESCC. It has been found that PI3K/AKT/mTOR pathway is closely related to the occurrence and development of ESCC.

Text mining of the figure suggests these Homo sapiens genes: AJUBA, CCND1, CDKN2A, FBXW7, TP53, ERBB2, EGFR, MTOR
Text mining of the figure suggests these Mus musculus genes: Ajuba, Ccnd1, Cdkn2a, Fbxw7, Erbb2, Egfr, Mtor, Pik3ca
